Ortholog: small nuclear ribonucleoprotein D2
KEGG ortholog K11096
Symbol: SNRPD2, SMD2

Pathways:
Spliceosome (map03040)

Functional classification:
KEGG Orthology (KO) > Brite Hierarchies > Protein families: genetic information processing > Spliceosome
KEGG Orthology (KO) > Brite Hierarchies > Protein families: genetic information processing > DNA replication proteins
Spliceosome > Complex A > U1 snRNP components > Sm proteins
Spliceosome > Complex A > U2 snRNP components > Sm proteins
Spliceosome > Complex B > U1 snRNP components > Sm proteins
Spliceosome > Complex B > U2 snRNP components > Sm proteins
Spliceosome > Complex B > U4/U6.U5 tri-snRNP components > Sm proteins
Spliceosome > Complex C > U2 snRNP components > Sm proteins
Spliceosome > Complex C > U4/U6.U5 tri-snRNP components > Sm proteins
DNA replication proteins > Eukaryotic type > DNA Replication Termination Factors > Telomerase complex (fungi) > Sm core complex

Genes in model organisms:
Homo sapiens (human): SNRPD2
Mus musculus (house mouse): Snrpd2, Gm5848
Drosophila melanogaster (fruit fly): SmD2
Caenorhabditis elegans (nematode): snr-4
Saccharomyces cerevisiae (budding yeast): SMD2
Arabidopsis thaliana (thale cress): AT2G47640, AT3G62840
Rattus norvegicus (rat): Snrpd2l, Snrpd2
Danio rerio (zebrafish): snrpd2
Schizosaccharomyces pombe (fission yeast): smd2
Oryza sativa japonica (Japanese rice): 4338385

Cross-references:
GO: 0030532

References:
Kambach C et al. Crystal structures of two Sm protein complexes and their implications for the assembly of the spliceosomal snRNPs. Cell 96:375-87 (1999) doi:10.1016/S0092-8674(00)80550-4
Wahl MC et al. The spliceosome: design principles of a dynamic RNP machine. Cell 136:701-18 (2009) doi:10.1016/j.cell.2009.02.009
Chari A et al. An assembly chaperone collaborates with the SMN complex to generate spliceosomal SnRNPs. Cell 135:497-509 (2008) doi:10.1016/j.cell.2008.09.020
